Class: enzyme

Members:
- 5-LOX: ALOX5 (arachidonate 5-lipoxygenase)
- 12R-LOX: ALOX12B (arachidonate 12-lipoxygenase, 12R type)
- 12S-LOX: ALOX12 (arachidonate 12-lipoxygenase, 12S type)
- 15-LOX-1: ALOX15 (arachidonate 15-lipoxygenase)
- 15-LOX-2: ALOX15B (arachidonate 15-lipoxygenase type B)
- E-LOX: ALOXE3 (arachidonate epidermal lipoxygenase 3)

Target family: Lipoxygenases